L-dopa and L-dopachrome biosynthesis
Source: HumanCyc, through Pathway Commons. Organism: Homo sapiens.
Genes (1): TYR
Small molecules (5): L-dopa zwitterion; L-dopachromate; L-dopaquinone zwitterion; L-tyrosine zwitterion; leucodopachrome
Pathway Commons derived these pairs by rule from the database's reactions. Any PMIDs belong to those reactions, and may not test the pair.

Binary relations derived from the pathway's reactions:
- L-tyrosine zwitterion is consumed under control of TYR [PMID 6766744, 6814365, 9770375, 11812790, 12028586, 12950725 and 3 more].
- L-dopaquinone zwitterion is used to produce L-dopa zwitterion, L-dopachromate, leucodopachrome.
- L-tyrosine zwitterion is used to produce L-dopaquinone zwitterion.
- leucodopachrome is used to produce L-dopa zwitterion [PMID 16743827, 18435614, 18920770]; L-dopachromate [PMID 5294951, 11744399].
- TYR controls production of L-dopaquinone zwitterion [PMID 6814365].
- L-dopaquinone zwitterion reacts with leucodopachrome.